Histidine metabolism
Source: KEGG, through Pathway Commons. Organism: Homo sapiens.
Linked maps: Alanine, aspartate and glutamate metabolism; Aminoacyl-tRNA biosynthesis; Pentose phosphate pathway
Pathway Commons derived these pairs by rule from the database's reactions. Any PMIDs belong to those reactions, and may not test the pair.

Binary relations derived from the pathway's reactions:
- Each of ALDH3A1, ALDH3A2, METTL6 catalyses a step that precedes the step catalysed by CARNS1.
- AMDHD1 catalyses a step that precedes the step catalysed by FTCD [PMID 7901203, 10773664, 12815595, 15221005]; UROC1.
- AOC1 catalyses a step that precedes the step catalysed by ALDH3A2 [PMID 2071588, 8920635, 9653080, 9884322, 9924972, 10344773 and 4 more]; AOC2, AOC3, FTCD, HAL; MAOA [PMID 8144586, 11812236]; MAOB [PMID 8144586, 8920635, 9653080, 10344773, 12072962, 15035803 and 1 more].
- AOC2 catalyses a step that precedes the step catalysed by ALDH3A1 [PMID 2071588, 3753983, 6422947, 8255365, 8920635, 9653080 and 8 more]; AOC3 [PMID 8920635, 9131641, 9653080, 11136547, 14715500, 15035803]; FTCD, HAL.
- AOC3 catalyses a step that precedes the step catalysed by ALDH3A1 [PMID 2071588, 3753983, 6422947, 8255365, 8920635, 9653080 and 10 more]; FTCD, HAL.
- CARNS1 catalyses a step that precedes the step catalysed by HAL, METTL6.
- FTCD catalyses a step that precedes the step catalysed by AMDHD1, HAL.
- HAL catalyses a step that precedes the step catalysed by AOC2, AOC3, CARNS1, FTCD, MAOA, MAOB, METTL6; UROC1 [PMID 8530107, 15221005, 15806399, 19304569].
- HNMT catalyses a step that precedes the step catalysed by AOC2, MAOA, MAOB; AOC3 [PMID 7943261, 8920635, 9653080, 12072962, 15035803].
- MAOA catalyses a step that precedes the step catalysed by ALDH3A1 [PMID 2071588, 3753983, 4156831, 6422947, 8255365, 8920635 and 9 more]; AOC3 [PMID 8920635, 9131641, 9653080, 11136547, 11812236, 14715500 and 1 more]; FTCD, HAL.
- MAOB catalyses a step that precedes the step catalysed by ALDH3A1 [PMID 2071588, 3753983, 4156831, 6422947, 8255365, 8920635 and 9 more]; AOC3 [PMID 8920635, 9131641, 9653080, 11136547, 14715500, 15035803 and 1 more]; FTCD, HAL.
- UROC1 catalyses a step that precedes the step catalysed by AMDHD1 [PMID 15221005, 19304569]; HAL.
- S-Adenosyl-L-methionine is consumed under control of HNMT, METTL6.
- Each of L-Tetrahydro-folic acid, 5-Formimino-tetrahydro-folic acid, L-glutamic acid is consumed under control of FTCD.
- Urocanate is consumed under control of HAL, UROC1.
- N-Formimino-L-glutamate is consumed under control of AMDHD1, FTCD.
- L-histidine is consumed under control of CARNS1, METTL6; HAL [PMID 8530107].
- Each of ammonia, alpha-amino acid is consumed under control of HAL.
- Each of beta-alanine, N(pros)-methyl-L-histidine is consumed under control of CARNS1.
- histamine is consumed under control of AOC1 [PMID 12072962]; HNMT [PMID 7943261].
- 3-(4-oxo-4,5-dihydro-1H-imidazol-5-yl)propanoic acid is consumed under control of AMDHD1 [PMID 15221005]; UROC1.
- imidazole-4-acetaldehyde is consumed under control of ALDH3A2 [PMID 2071588].
- 1-methylimidazole-4-acetaldehyde is consumed under control of ALDH3A1 [PMID 10344773].
- N(tele)-methylhistamine is consumed under control of AOC2, AOC3, MAOA, MAOB.
- N-formyl-L-aspartic acid is consumed under control of ASPA.
- S-Adenosyl-L-methionine is used to produce N(pros)-methyl-L-histidine, N(tele)-methylhistamine, S-adenosyl-L-homocysteine.
- L-Tetrahydro-folic acid is used to produce 5-Formimino-tetrahydro-folic acid, L-glutamic acid.
- Each of 5-Formimino-tetrahydro-folic acid, L-glutamic acid is used to produce L-Tetrahydro-folic acid, N-Formimino-L-glutamate.
- Urocanate is used to produce 3-(4-oxo-4,5-dihydro-1H-imidazol-5-yl)propanoic acid, L-histidine, alpha-amino acid.
- N-Formimino-L-glutamate is used to produce 3-(4-oxo-4,5-dihydro-1H-imidazol-5-yl)propanoic acid, 5-Formimino-tetrahydro-folic acid, L-glutamic acid.
- L-histidine is used to produce N(pros)-methyl-L-histidine, S-adenosyl-L-homocysteine, Urocanate, ammonia; carnosine [PMID 448355, 487087]; adenosine 5'-monophosphate [PMID 448355, 487087, 911815, 1874447, 1998498, 2176490 and 25 more].
- ammonia is used to produce L-histidine, alpha-amino acid.
- beta-alanine is used to produce adenosine 5'-monophosphate, carnosine [PMID 448355, 487087]; anserine.
- histamine is used to produce N(tele)-methylhistamine, S-adenosyl-L-homocysteine, ammonia, hydrogen peroxide, imidazole-4-acetaldehyde.
- 3-(4-oxo-4,5-dihydro-1H-imidazol-5-yl)propanoic acid is used to produce N-Formimino-L-glutamate, Urocanate.
- imidazole-4-acetaldehyde is used to produce imidazol-4-ylacetic acid.
- N(pros)-methyl-L-histidine is used to produce adenosine 5'-monophosphate, anserine.
- 1-methylimidazole-4-acetaldehyde is used to produce 1-methyl-4-imidazoleacetic acid [PMID 10344773].
- N(tele)-methylhistamine is used to produce 1-methylimidazole-4-acetaldehyde, ammonia, hydrogen peroxide.
- alpha-amino acid is used to produce Urocanate, ammonia.
- N-formyl-L-aspartic acid is used to produce L-aspartic acid, formic acid.
- ALDH3A1 controls production of 1-methyl-4-imidazoleacetic acid [PMID 10344773].
- ALDH3A2 controls production of imidazol-4-ylacetic acid.
- AMDHD1 controls production of 3-(4-oxo-4,5-dihydro-1H-imidazol-5-yl)propanoic acid, N-Formimino-L-glutamate.
- AOC1 controls production of ammonia [PMID 19764817]; hydrogen peroxide [PMID 2051998, 3111885, 7040832, 8144586, 8920635, 9119395 and 11 more]; imidazole-4-acetaldehyde [PMID 8144586, 8920635, 9653080, 10344773, 15035803, 19764817].
- AOC2 controls production of ammonia [PMID 17400359, 19588076]; hydrogen peroxide [PMID 4156831, 8255365, 8920635, 9653080, 9924972, 10389141 and 7 more]; 1-methylimidazole-4-acetaldehyde.
- AOC3 controls production of ammonia [PMID 9653080, 16081681, 17400359, 19588076]; hydrogen peroxide [PMID 2051998, 3111885, 4156831, 7040832, 8255365, 8920635 and 19 more]; 1-methylimidazole-4-acetaldehyde [PMID 8920635, 9653080, 12072962, 15035803].
- ASPA controls production of L-aspartic acid, formic acid.
- CARNS1 controls production of adenosine 5'-monophosphate, anserine, carnosine.
- FTCD controls production of 5-Formimino-tetrahydro-folic acid, L-Tetrahydro-folic acid, L-glutamic acid, N-Formimino-L-glutamate.
- HAL controls production of L-histidine, Urocanate, alpha-amino acid, ammonia.
- HNMT controls production of S-adenosyl-L-homocysteine [PMID 7943261]; N(tele)-methylhistamine [PMID 1711890, 7943261, 11566133, 18154359].
- MAOA controls production of ammonia [PMID 4398930, 6408492, 8211186, 8515683]; hydrogen peroxide [PMID 2764901, 3996536, 4156831, 4398930, 6408492, 8211186 and 12 more]; 1-methylimidazole-4-acetaldehyde.
- MAOB controls production of ammonia [PMID 4016087, 6788990]; hydrogen peroxide [PMID 3996536, 4016087, 4156831, 6788990, 8255365, 8920635 and 9 more]; 1-methylimidazole-4-acetaldehyde.
- METTL6 controls production of N(pros)-methyl-L-histidine, S-adenosyl-L-homocysteine.
- UROC1 controls production of Urocanate; 3-(4-oxo-4,5-dihydro-1H-imidazol-5-yl)propanoic acid [PMID 15221005, 19304569].
- S-Adenosyl-L-methionine reacts with L-histidine, histamine.
- L-Tetrahydro-folic acid reacts with N-Formimino-L-glutamate.
- 5-Formimino-tetrahydro-folic acid reacts with L-glutamic acid.
- Urocanate reacts with ammonia.
- L-histidine reacts with beta-alanine [PMID 448355, 487087]; alpha-amino acid.
- beta-alanine reacts with N(pros)-methyl-L-histidine.

Genes (15): ALDH3A1, ALDH3A2, AMDHD1, AOC1, AOC2, AOC3, ASPA, CARNS1, FTCD, HAL, HNMT, MAOA, MAOB, METTL6, UROC1
Small molecules (26): 1-methyl-4-imidazoleacetic acid; 1-methylimidazole-4-acetaldehyde; 3-(4-oxo-4,5-dihydro-1H-imidazol-5-yl)propanoic acid; 5-Formimino-tetrahydro-folic acid; L-Tetrahydro-folic acid; L-aspartic acid; L-glutamic acid; L-histidine; N(pros)-methyl-L-histidine; N(tele)-methylhistamine; N-Formimino-L-glutamate; N-formyl-L-aspartic acid; S-Adenosyl-L-methionine; S-adenosyl-L-homocysteine; Urocanate; adenosine 5'-monophosphate; alpha-amino acid; ammonia; anserine; beta-alanine; carnosine; formic acid; histamine; hydrogen peroxide; imidazol-4-ylacetic acid; imidazole-4-acetaldehyde